Participants:
- an N-(fatty acyl)-L-methionine [N-(fatty acyl)-L-methionine(1−)]: CHEBI:149737; formula C6H9NO3SR, charge -1; SMILES *C(=O)N[C@@H](CCSC)C(=O)[O-]
- H2O [water]: CHEBI:15377; formula H2O, charge 0; SMILES O
- a fatty acid [fatty acid anion]: CHEBI:28868; formula CO2R, charge -1; SMILES *C(=O)[O-]
- L-methionine [L-methionine zwitterion]: CHEBI:57844; formula C5H11NO2S, charge 0; SMILES CSCC[C@H]([NH3+])C(=O)[O-]
Reaction SMILES (left to right): *C(=O)N[C@@]([H])(CCSC)C(=O)[O-].[H]O[H]>>*C(=O)[O-].CSCC[C@H]([NH3+])C(=O)[O-]
Status: approved, chemically balanced.

Literature: PMID:32271712

These participants make up RHEA:64156: an N-(fatty acyl)-L-methionine + H2O = a fatty acid + L-methionine
Gene Ontology function: GO:0004046 aminoacylase activity
Specific form of: an N-fatty-acyl-L-alpha-amino acid + H2O = an L-alpha-amino acid + a fatty acid (RHEA:52628)
General form of 1 reaction(s):
- N-(9Z-octadecenoyl)-L-methionine + H2O = (9Z)-octadecenoate + L-methionine (RHEA:64144)
